Olfr1388 (MGI:MGI:3031222)
GO-CAM causal activity model. Organism: Mus musculus.

Annotated activities:
- Or2y16 acts causally upstream of or within sensory perception of smell [sequence alignment: PMID 14611657]
- Or2y16 acts causally upstream of or within G protein-coupled receptor signaling pathway [sequence alignment: PMID 14611657]
- Or2y16 has olfactory receptor activity [sequence alignment: PMID 14611657]
Other statements:
- Or2y16 (located in membrane) [sequence alignment: PMID 14611657]